MIR675 (microRNA 675)
Signalling relations curated in SPIKE. Organism: Homo sapiens.

- Downstream: MIR675 inhibits (-) RB1. Luciferase activity assay [Tsang 2010, PMID 19926638]